NSMCE1 (non-SMC element 1 homolog (S. cerevisiae))
Signalling relations curated in SPIKE. Organism: Homo sapiens.

Member of: SMC5/6 (complex)